superpathway of sulfur amino acid biosynthesis (Saccharomyces cerevisiae)

Source: MetaCyc pathway diagram

Identifier: PWY-821

Processes:
1. H+ + ATP + sulfate <=> APS + diphosphate
   catalysed by: assimilatory sulfate adenylyltransferase (CysD, CysN); ATP sulfurylase [chloroplast]; 3'-phosphoadenosine 5'-phosphosulfate synthase 1; Sat; Met3 (needs or is activated by Mg2+) (inhibited by hydrogen sulfide, APS, AMP); sulfate adenylyltransferase; APS4; sulfate adenylyltransferase (CysD, CysN); 3'-phosphoadenosine 5'-phosphosulfate synthase 2; APS3
2. APS + ATP <=> PAPS + H+ + ADP
   catalysed by: a thioredoxin [plastid] + APS kinase [plastid] (inhibited by ATP [plastid]); 3'-phosphoadenosine 5'-phosphosulfate synthase 2; CysC (needs or is activated by Mg2+) (inhibited by PAPS, APS, MgADP); 3'-phosphoadenosine 5'-phosphosulfate synthase 1; Met14; APS kinase [plastid]
3. a reduced thioredoxin + PAPS <=> 3',5'-ADP + sulfite + an oxidized thioredoxin + 2 H+
   catalysed by: Met16; CysH (inhibited by 3',5'-ADP)
4. sulfite + 5 H+ + 3 NADPH => 3 NADP+ + hydrogen sulfide + 3 H2O
5. L-cystathionine + H2O => pyruvate + ammonium + L-homocysteine
   catalysed by: cystathionine β-lyase [peroxisomal membrane]; MetC (needs or is activated by PLP) (inhibited by (2S,3E)-2-amino-4-(2-aminoethoxy)but-3-enoate, cys, trifluoroalanine); MetC; CBL1 (needs or is activated by PLP [chloroplast]) (inhibited by (2S,3E)-2-amino-4-(2-aminoethoxy)but-3-enoate [chloroplast]); MalY
6. L-cystathionine + H2O <=> ser + L-homocysteine
   catalysed by: CysK; Cys4; cystathionine β-synthase (needs or is activated by PLP, hydroxylamine); cystathionine β-synthase (needs or is activated by PLP, heme c, SAM)
7. L-homocysteine + H+ + acetate <=> hydrogen sulfide + O-acetyl-L-homoserine
   catalysed by: Met17 (needs or is activated by PLP) (inhibited by L-penicillamine, L-homoserine, met, hydroxylamine, semicarbazide, O-succinyl-L-homoserine, phenylhydrazine); MetY; MetY (inhibited by SAM, met); O-acetylhomoserine sulfhydrylase (needs or is activated by PLP) (inhibited by O-acetyl-L-serine, L-homoserine, met)
8. coenzyme A + O-acetyl-L-homoserine <=> L-homoserine + acetyl-CoA
   catalysed by: MetA; homoserine O-acetyltransferase (inhibited by SeMet, trifluoromethionine, L-ethionine, met, α-methylmethionine, SAM); Met2 (inhibited by SAM, O-acetyl-L-serine, SAH, L-homocysteine, O-acetyl-L-homoserine, cys, penicillamine, O-phospho-L-homoserine, O-succinyl-L-homoserine); MetX
9. L-cystathionine + H2O => 2-oxobutanoate + ammonium + cys
   catalysed by: CSE; Cys3; cystathionine γ-lyase
10. succinate + L-cystathionine + H+ => cys + O-succinyl-L-homoserine
   catalysed by: MetB; cystathionine γ-synthase
